MNXR205638: reaction in the MetaNetX namespace

Reaction: gamma-Hydroxy-3-pyridinebutanoate + H2O = 1-(3-Pyridinyl)-1,4-butanediol
Not balanced or not checked.

The same reaction in each source database:
- VMH HMR_7076: 1-(3-Pyridinyl)-1,4-Butanediol => Water + 4-Hydroxy-4-(3-pyridyl)-butanoic acid
